beta-Santalene (cpd06610) in ModelSEED biochemistry

formula C15H24, charge 0, mass 204.0; SMILES C=C1[C@@H]2CC[C@@H](C2)[C@@]1(C)CCC=C(C)C; InChIKey PGBNIHXXFQBCPU-ILXRZTDVSA-N

Synonyms: (+)-epi-beta-santalene; (-)-beta-Santalene; (-)-beta-santalene; (-)-epi-beta-santalene; (1S,2R,4R)-2-methyl-3-methylidene-2-(4-methylpent-3-en-1-yl)bicyclo[2.2.1]heptane; (1S-exo)-2-methyl-3-methylene-2-(4-methyl-3-pentenyl)bicyclo[2.2.1]heptane

KEGG C09718; MetaCyc +-epi-beta-santalene, --beta-santalene, --epi-beta-santalene; ChEBI 10440

Formed in:
- (2Z,6Z)-Farnesyl diphosphate <=> PPi + beta-Santalene (rxn20952, EC 4.2.3.-)
- Farnesyldiphosphate <=> PPi + beta-Santalene (rxn22947, EC 4.2.3.83)